trans-Zeatin riboside diphosphate (cpd15134) in ModelSEED biochemistry

formula C15H21N5O11P2, charge -2, mass 509.0; SMILES C/C(=C\CNc1ncnc2c1ncn2[C@@H]1O[C@H](COP(=O)([O-])OP(=O)([O-])O)[C@@H](O)[C@H]1O)CO; InChIKey MXFPFNSSZYNJGX-HNNGNKQASA-L

Synonyms: 9-ribosyl-trans-zeatin 5'-diphosphate; N-[(2E)-4-hydroxy-3-methylbut-2-en-1-yl]-5'-O-[(phosphonatooxy)phosphinato]adenosine; ZDP; tZRDP; zeatin diphosphate

KEGG C16429; MetaCyc CPD-4204; ChEBI 87950

Formed in:
- H2O + NADPH + Isopentenyl-ADP => NADP + 3 H+ + trans-Zeatin riboside diphosphate (rxn07843)
- H2O + trans-Zeatin riboside triphosphate => Phosphate + H+ + trans-Zeatin riboside diphosphate (rxn07852)
- O2 + Reduced flavoprotein + Isopentenyl-ADP <=> H2O + Oxidized flavoprotein + trans-Zeatin riboside diphosphate (rxn15713)
- NADPH + Isopentenyl-ADP => NADP + trans-Zeatin riboside diphosphate (rxn30829)
- trans-Zeatin riboside triphosphate => Phosphate + trans-Zeatin riboside diphosphate (rxn30832)
- O2 + Isopentenyl-ADP + Reduced flavin <=> H2O + H+ + Flavin + trans-Zeatin riboside diphosphate (rxn45060)
- NADPH + O2 + H+ + Isopentenyl-ADP => H2O + NADP + trans-Zeatin riboside diphosphate (rxn52515)
Consumed in:
- H2O + trans-Zeatin riboside diphosphate <=> Phosphate + H+ + trans-Zeatin riboside monoiphosphate (rxn07853)
- H2O + trans-Zeatin riboside diphosphate => Phosphate + 2 H+ + trans-Zeatin riboside monophosphate (rxn11694)
- trans-Zeatin riboside diphosphate => Phosphate + trans-Zeatin riboside monophosphate (rxn30834)